Ugt3a2 (MGI:MGI:2146055)
Organism: Mus musculus
Type: Gene Ontology causal activity model

Annotated activities:
- Ugt3a2 has UDP-glycosyltransferase activity [sequence orthology: PMID 22621930]
- Ugt3a2 has glucuronosyltransferase activity [sequence orthology: PMID 22621930]
- Ugt3a2 acts causally upstream of or within cellular response to genistein [sequence orthology: PMID 22621930]
Other statements:
- Ugt3a2 (part of UDP-N-acetylglucosamine transferase complex) [sequence orthology: PMID 22621930]